Curated chemical-gene interactions, Comparative Toxicogenomics Database
Organism: organism not stated

The compound results in increased activity of protein:
- PPARA (PMID 18629356)

Compound: fibric acid (MeSH C010285)
